adenosylcobinamide-GDP biosynthesis from cobyrinate a,c-diamide (MetaCyc pathway; reactions matched in BKMS-react)

1. 4 ATP + adenosylcobyrinic acid a,c-diamide + 4 L-glutamine + 4 H2O = 4 ADP + 4 phosphate + adenosylcobyric acid + 4 L-glutamate
   enzyme: adenosylcobyric acid synthase (glutamine-hydrolysing) (EC 6.3.5.10)
   note: multi-step reaction; natural substrates, multi-step reaction
   ids: KEGG R05225; MetaCyc R345-RXN; BRENDA BR48011
2. Adenosyl cobyrinate hexaamide + D-1-Aminopropan-2-ol O-phosphate + ATP <=> Adenosyl cobinamide phosphate + ADP + Orthophosphate
   enzyme: adenosylcobinamide-phosphate synthase (EC 6.3.1.10)
   note: natural substrates
   ids: KEGG R06529; MetaCyc RXN-6261; BRENDA BR48012
3. [reduced flavoprotein] + cob(II)yrinate a,c-diamide-[corrinoid adenosyltranferase] = [oxidized flavoprotein] + cob(I)yrinate a,c-diamide-[corrinoid adenosyltranferase] + H+
   enzyme: no enzyme assigned
   note: natural substrates, generic, protein
   ids: MetaCyc R343-RXN
4. cob(II)yrinate a,c-diamide + [corrinoid adenosyltransferase] = cob(II)yrinate a,c-diamide-[corrinoid adenosyltranferase]
   enzyme: no enzyme assigned
   note: natural substrates, protein
   ids: MetaCyc RXN-19344
5. Adenosyl cobinamide phosphate + GTP <=> Adenosine-GDP-cobinamide + Diphosphate
   enzyme: adenosylcobinamide kinase (EC 2.7.1.156) [Escherichia coli K-12 cobU]; adenosylcobinamide-phosphate guanylyltransferase (EC 2.7.7.62) [Escherichia coli K-12 cobU]
   note: natural substrates
   ids: KEGG R05222; MetaCyc COBINPGUANYLYLTRANS-RXN; SABIO-RK 4833; BRENDA BR47996
6. ATP + cob(I)yrinate a,c-diamide-[corrinoid adenosyltranferase] + H+ = adenosyl-cob(III)yrinate a,c-diamide + triphosphate + [corrinoid adenosyltransferase]
   enzyme: no enzyme assigned
   note: natural substrates, protein
   ids: MetaCyc R344-RXN
Gene names in square brackets are Swiss-Prot proteins with that EC number.